# ZBTB8A
Type: protein
Organism: Homo sapiens
Identifier: Q96BR9
Protein name: Zinc finger and BTB domain-containing protein 8A

Curated causal relations that act on it:
1. LNX1 (E3 ubiquitin-protein ligase LNX) destabilizes ZBTB8A by polyubiquitination.
  Evidence (PMID 19668196; Homo sapiens, HEK-293 cell): LNX (ligand of Numb protein-X) is a RING finger and four PDZ domain-containing E3 ubiquitin ligase. Lnx-l induced K48-linked polyubiquitylation of Boz, leading to its proteasomal degradation in human 293T cells and in zebrafish embryos.